# GTPase-activating protein BEM2
KEGG ortholog K19844
Symbol: BEM2

## Pathways
  MAPK signaling pathway - yeast (map04011)

## Genes in model organisms
  Saccharomyces cerevisiae (budding yeast): BEM2

## Cross-references
  GO: 0005096

## References
  Kim YJ et al. Control of cellular morphogenesis by the Ip12/Bem2 GTPase-activating protein: possible role of protein phosphorylation. J Cell Biol 127:1381-94 (1994) PMID:7962097
  Knaus M et al. Phosphorylation of Bem2p and Bem3p may contribute to local activation of Cdc42p at bud emergence. EMBO J 26:4501-13 (2007) doi:10.1038/sj.emboj.7601873
